RHEA:22868: S-carboxymethylcysteine synthase

Enzyme classification: EC 4.5.1.5, S-carboxymethylcysteine synthase
Equation: 3-chloro-L-alanine + thioglycolate = S-carboxymethyl-L-cysteine + chloride + H(+)
Participants:
- 3-chloro-L-alanine [3-chloro-L-alanine zwitterion]: CHEBI:58132; formula C3H6ClNO2, charge 0; SMILES [NH3+][C@@H](CCl)C(=O)[O-]
- thioglycolate [thioglycolate(1−)]: CHEBI:30066; formula C2H3O2S, charge -1; SMILES O=C([O-])CS
- S-carboxymethyl-L-cysteine [S-carboxylatomethyl-L-cysteine(1−)]: CHEBI:57662; formula C5H8NO4S, charge -1; SMILES [NH3+][C@@H](CSCC(=O)[O-])C(=O)[O-]
- chloride: CHEBI:17996; formula Cl, charge -1; SMILES [Cl-]
- H(+) [hydron]: CHEBI:15378; formula H, charge 1; SMILES [H+]
Reaction SMILES (left to right): O=C([O-])CS.[NH3+][C@@H](CCl)C(=O)[O-]>>[NH3+][C@@H](CSCC(=O)[O-])C(=O)[O-].[Cl-].[H+]
Status: approved, chemically balanced.
Gene Ontology function: GO:0050272 S-carboxymethylcysteine synthase activity
Cross-references: MetaCyc S-CARBOXYMETHYLCYSTEINE-SYNTHASE-RXN; KEGG R04003
Comment: Published in: "S-Carboxymethylcysteine synthase from Escherichia coli." Kumagai, H., Suzuki, H., Shigematsu, H. and Tuchikura, T. Agric. Biol. Chem. 53 (1989) 2481–2487

Enzymes curated in Swiss-Prot (1 proteins, 1 organisms):
- Escherichia coli (strain K12): cysK, Cysteine synthase A (P0ABK5; experimental)
